A lipid-related gene of Macaca mulatta (LIPID MAPS Proteome Database).

Subcellular Location: Secreted
KEGG pathways: African trypanosomiasis; Fat digestion and absorption; PPAR signaling pathway; Vitamin digestion and absorption
GO function: lipid binding (IEA)
GO process: lipid transport (IEA); lipoprotein metabolic process (IEA)
GO component: extracellular region (IEA)
Domains: Apolipoprotein A/E

The entry described above is APOA1, apolipoprotein A-I (Macaca mulatta).